kermesate (cpd38880) in ModelSEED biochemistry

formula C16H8O8, charge -2; SMILES Cc1c(C(=O)[O-])c(O)cc2c(O)c3c(c(O)c12)C(=O)[CH-]C(=O)C3=O; InChIKey COHHBMNBOPUYMO-UHFFFAOYSA-M

Synonyms: 3,5,6,8-tetrahydroxy-1-methyl-9,10-dioxo-9,10-dihydroanthracene-2-carboxylate; kermesic acid; kermesic acid(1-)

MetaCyc CPD-23438; ChEBI 149530

Formed in:
- 3'-dehydrocarminate <=> H+ + kermesate + (2R,3R)-3,5-dihydroxy-2-(hydroxymethyl)-2,3-dihydropyran-4-one (rxn59843)
- O2 + flavokermesate <=> kermesate (rxn60637)
Consumed in:
- UDP-glucose + kermesate <=> UDP + carminate (rxn55526)